Curated chemical-gene interactions, Comparative Toxicogenomics Database
Organism: Canis lupus familiaris

The compound results in increased expression of protein:
- GPT (PMID 25900269)

Compound: LMWH-DOCA conjugate (MeSH C521279)
